TROP2 regulatory signaling
Organism: Homo sapiens. WikiPathways WP5300.
Classified as: cancer pathway; stomach cancer; signaling pathway

Schematic representation of TROP2 mediated signaling mechanism in different types of cancers

How the pathway is wired (the order is not curated; it follows the arrows of the diagram):
1. MAPK3 (CLDN1) {T202, Y204} -> CCND1 (transcription/translation) (dashed line; PMID 20858281)
2. CCND1 inhibits NUMB RNA (dashed line; PMID 27634768)
3. CCND1 -> (PSEN1, ADAM17) (transcription/translation) (dashed line; PMID 27634768)
4. CCND1 leads to Upregulated in Panc02, Hela,C33A TRAMP C2 & HEP2 cells and down-regulated in MTE-4-14 cells (dashed line)
5. NUMB RNA leads to In v-SRC PEC cells (dashed line; PMID 27634768)
6. (PSEN1, ADAM17) leads to PSEN2:ADAM17 complex (dashed line; PMID 27634768)
7. (PSEN1, ADAM17) leads to In LNCaP cells (dashed line; PMID 27634768)
8. PSEN2:ADAM17 complex cleaves TACSTD2 (PMID 27634768)
9. TACSTD2 binds MDK (PMID 30429055)
10. TACSTD2 binds IGF1 (this step inhibits (MAPK1 (CLDN1) {Y187, T185}, MAPK3 (CLDN1) {T202, Y204}); this step inhibits AKT1 (TACSTD2) {T308, S473}; PMID 30429055, 22419550)
11. TACSTD2 binds IGF2R (PMID 34335947)
12. MDK binds ACVRL1 {Y1604}
13. IGF1 binds IGF1R {Y1151, Y1136, Y1135, Y1150}
14. IGF1R {Y1151, Y1136, Y1135, Y1150} -> AKT1 (TACSTD2) {T308, S473} (transcription/translation) (dashed line; PMID 34335947)
15. AKT1 (TACSTD2) {T308, S473} leads to Proliferation and migration of HN6, SCC4,MG63, KM12SM MNNG/HOS, U2OS,MTE4-14 and PC-9/GR cells (dashed line; PMID 31638186, 29845216, 34335947)
16. ADAM10 cleaves TACSTD2 (PMID 33839455)
17. CLDN1 binds TACSTD2 (PMID 20651236)
18. CLDN7 binds TACSTD2 (PMID 31177095, 20651236)
19. CDH1 binds TACSTD2 (PMID 34320447)
20. FA leads to CE (dashed line)
21. TLN1 leads to TLN1 (dashed line; PMID 23536555)
22. ITGB1 binds RACK1 (PMID 22378065)
23. RACK1 leads to PTK2 {Y397} (dashed line; PMID 22378065)
24. PTK2 {Y397} leads to SRC {Y416} (dashed line; PMID 22378065)
25. SRC {Y416} leads to In PC3-2 cells (dashed line; PMID 22378065)
26. SRC {Y416} -> CCND1 (transcription/translation) (dashed line; PMID 27634768, 25779928)
27. TACSTD2 {S322} leads to AKT1 (TACSTD2) {T308, S473} (dashed line; PMID 23783522, 27022065)
28. TACSTD2 {S322} inhibits STAT3 (CLDN1) {Y705, S727} + In HeLa cells (dashed line; PMID 30429055, 22562244)
29. TACSTD2 {S322} inhibits STAT1 {Y701} (dashed line; PMID 22562244)
30. TACSTD2 {S322} -> IGF2 (transcription/translation) (dashed line; PMID 34335947)
31. TACSTD2 {S322} inhibits EGFR {Y1173} (dashed line; PMID 28345466)
32. TACSTD2 {S322} binds ITGB1:ITGA5:TLN1 complex (PMID 23536555, 26015409)
33. TACSTD2 {S322} inhibits ACVRL1 {Y1604} (dashed line; PMID 30429055)
34. TACSTD2 {S322} inhibits IGF1R {Y1151, Y1136, Y1135, Y1150} (dashed line; PMID 30429055)
35. TACSTD2 {S322} leads to Ca²⁺ (dashed line; PMID 32768481)
36. TACSTD2 {S322} binds CTNNB1 (PMID 30632714, 23070813)
37. TACSTD2 {S322} inhibits CTNNB1 + In H1299 and H23 cells (dashed line; PMID 22419550)
38. TACSTD2 {S322} leads to PIK3R1 {P} (dashed line; PMID 29845216)
39. TACSTD2 {S322} -> PIK3R1 {P} (transcription/translation) (dashed line; PMID 31638186)
40. TACSTD2 {S322} leads to JAK2 {Y1008, Y1007} (dashed line; PMID 30431125)
41. TACSTD2 {S322} inhibits RAC1 {GTP} (dashed line; PMID 23536555)
42. TACSTD2 {S322} -> PDPK1 (TACSTD2) (transcription/translation) (dashed line; PMID 28423362)
43. TACSTD2 {S322} inhibits PDPK1 (TACSTD2) (dashed line; PMID 28423362)
44. TACSTD2 {S322} leads to PTK2 {Y397} (dashed line; PMID 22378065)
45. TACSTD2 {S322} -> (MMP13, PECAM1) (transcription/translation) (dashed line; PMID 28345466)
46. TACSTD2 {S322} leads to PAK4 {S474} (dashed line; PMID 23536555)
47. TACSTD2 {S322} inhibits PTEN {S380} (dashed line; PMID 28423362)
48. TACSTD2 {S322} leads to (MAPK1 (CLDN1) {Y187, T185}, MAPK3 (CLDN1) {T202, Y204}) (dashed line; PMID 28709407, 28345466, 23070813, 22562244, 27022065)
49. TACSTD2 {S322} inhibits CASP3 (CLDN1) (dashed line; PMID 28345466)
50. TACSTD2 {S322} inhibits AKT1 (TACSTD2) {T308, S473} + In TROP2- overexpressing H1299,CL1-0 and H23 lung cancer cells (dashed line; PMID 30429055)
51. TACSTD2 {S322} -> (BCL2, BAX) (transcription/translation) (dashed line; PMID 28962108, 24086649)
52. TACSTD2 {S322} -> (PSMA (CLDN1), PSA (CLDN1), SOX2 (CLDN1), TP63 (CLDN1), OCT3/4 (CLDN1)) (transcription/translation) (dashed line; TROP2 over-expression leads to the increased proliferation in DU145 & LNCaP cells; PMID 31932422)
53. TACSTD2 {S322} -> NFKB1 (transcription/translation) (dashed line; PMID 22562244)
54. TACSTD2 {S322} leads to (MAPK8 (CLDN1) {T183, Y185}, MAPK9 (CLDN1) {Y185, T183}) (dashed line; PMID 28709407)
55. TACSTD2 {S322} -> MYC (CLDN1) (transcription/translation) (dashed line; PMID 23070813)
56. TACSTD2 {S322} -> PARP1 (CLDN1) (transcription/translation) (dashed line; TROP2 over-expression leads to the increased proliferation in DU145 & LNCaP cells; PMID 31932422)
57. TACSTD2 {S322} -> SYP (CLDN1) (transcription/translation) (dashed line; TROP2 over-expression leads to the increased proliferation in DU145 & LNCaP cells; PMID 31932422)
58. TACSTD2 {S322} inhibits (CREB1 (JUN) {S133}, RB1 {S780}) (dashed line; PMID 22562244, 27022065)
59. TACSTD2 {S322} -> CDK4 (transcription/translation) (dashed line; PMID 24086649)
60. TACSTD2 {S322} -> AR (CLDN1) (transcription/translation) (dashed line; TROP2 over-expression leads to the increased proliferation in DU145 & LNCaP cells; PMID 31932422)
61. TACSTD2 {S322} -> CD56 (CLDN1) (transcription/translation) (dashed line; TROP2 over-expression leads to the increased proliferation in DU145 & LNCaP cells; PMID 31932422)
62. TACSTD2 {S322} -> (CCNE1, CDK2, CDKN1B) (transcription/translation) (dashed line; PMID 24086649)
63. TACSTD2 {S322} -> NOTCH1 (transcription/translation) (dashed line; PMID 31964857)
64. TACSTD2 {S322} -> CCND1 (transcription/translation) (dashed line; PMID 24086649, 23070813)
65. TACSTD2 {S322} -> JUN (transcription/translation) (dashed line; PMID 22378065)
66. TACSTD2 {S322} -> AP1 (TACSTD2) (transcription/translation) (dashed line; PMID 20858281)
67. IGF2 leads to IGF1R {Y1151, Y1136, Y1135, Y1150} (dashed line; PMID 34335947)
68. EGFR {Y1173} leads to In A549 NSCLCs (dashed line; PMID 28345466)
69. Ca²⁺ -> PRKAA2 (NOTCH1) (transcription/translation) (dashed line; PMID 32768481)
70. PRKAA2 (NOTCH1) -> CDKN2A (transcription/translation) (dashed line; PMID 32768481)
71. CDKN2A leads to Cell cycle regulation (dashed line; PMID 32768481)
72. CTNNB1 leads to CTNNB1 (dashed line; PMID 30632714)
73. CTNNB1 -> (FN1, VIM, CDH1) (transcription/translation) (dashed line; PMID 30632714)
74. (FN1, VIM, CDH1) leads to Induces EMT in MGC803 cells (dashed line)
75. PIK3R1 {P} leads to AKT1 (TACSTD2) {T308, S473} (dashed line; PMID 29845216, 31638186, 28423362)
76. JAK2 {Y1008, Y1007} leads to STAT3 (CLDN1) {Y705, S727} (dashed line; PMID 30431125)
77. STAT3 (CLDN1) {Y705, S727} leads to In LN-229 and U87-MG cells (dashed line; PMID 30431125)
78. RAC1 {GTP} leads to Enhanced directional migration (dashed line; PMID 23536555)
79. PDPK1 (TACSTD2) leads to In GBC-SD and SGC-996 cells (dashed line; PMID 28423362)
80. (MMP13, PECAM1) leads to In A549 NSCLCs (dashed line; PMID 28345466)
81. PAK4 {S474} leads to Enhanced directional migration (dashed line; PMID 23536555)
82. PTEN {S380} inhibits AKT1 (TACSTD2) {T308, S473} (dashed line; PMID 28423362)
83. PTEN {S380} leads to In GBC-SD and SGC-996 cells (dashed line; PMID 28423362)
84. (MAPK1 (CLDN1) {Y187, T185}, MAPK3 (CLDN1) {T202, Y204}) leads to AP1 (TACSTD2) (dashed line; PMID 28709407)
85. AP1 (TACSTD2) -> MMP2 (CHEK1) (transcription/translation) (dashed line; PMID 28709407, 22378065)
86. MMP2 (CHEK1) leads to In 8505C, K1 and FT-133 cells (dashed line; PMID 28709407)
87. CASP3 (CLDN1) leads to In HUVECs (dashed line; PMID 28345466)
88. (BCL2, BAX) leads to In A2780, Hela and C33A cells (dashed line)
89. (PSMA (CLDN1), PSA (CLDN1), SOX2 (CLDN1), TP63 (CLDN1), OCT3/4 (CLDN1)) leads to In LNCaP cells and xenografts leading to DNA condensation and decrease in histone methylation (dashed line; TROP2 over-expression leads to the increased proliferation in DU145 & LNCaP cells; PMID 31932422)
90. NFKB1 leads to In MTE-4-14 cells (dashed line; PMID 22562244, 27022065)
91. (MAPK8 (CLDN1) {T183, Y185}, MAPK9 (CLDN1) {Y185, T183}) leads to AP1 (TACSTD2) (dashed line; PMID 28709407)
92. MYC (CLDN1) leads to In LNCaP & TRAMP C2 cells (dashed line)
93. MYC (CLDN1) leads to In LNCaP cells and xenografts leading to DNA condensation and decrease in histone methylation (dashed line)
94. PARP1 (CLDN1) leads to In LNCaP, PC-3, VCaP, DU-145 cells (dashed line; TROP2 over-expression leads to the increased proliferation in DU145 & LNCaP cells; PMID 31932422)
95. SYP (CLDN1) leads to In LNCaP and PC-3 cells (dashed line; TROP2 over-expression leads to the increased proliferation in DU145 & LNCaP cells; PMID 31932422)
96. (CREB1 (JUN) {S133}, RB1 {S780}) leads to In MTE-4-14 cells (dashed line; PMID 22562244, 27022065)
97. CDK4 leads to In Hela and C33A cells (dashed line)
98. AR (CLDN1) leads to Upregulated in VCaP cells & downregulated in LNCaP cells & 22Rv1 cells (dashed line; TROP2 over-expression leads to the increased proliferation in DU145 & LNCaP cells; PMID 31932422)
99. CD56 (CLDN1) leads to In LNCaP cells and xenografts, PC-3, and VCaP cells (dashed line; TROP2 over-expression leads to the increased proliferation in DU145 & LNCaP cells; PMID 31932422)
100. NOTCH1 -> ABCC1 (transcription/translation) (dashed line; PMID 31964857)
101. ABCC1 leads to In BGC-823 and HGC27 cells (dashed line; PMID 31964857)
102. ABCC1 leads to Enhances GC cell tolerance to chemotherapy (dashed line; PMID 31964857)
103. JUN leads to In FT-133, FADU and MTE-4-14 cells (dashed line)
104. PRKCA is converted to TACSTD2 {S322} (PMID 31177095)
105. PRKCD is converted to In HCT116 cells (dashed line; PMID 31177095)
106. STAT1 {Y701} leads to In MTE-4-14 cells (dashed line; PMID 22562244)
107. CY leads to NU (dashed line)
108. CDKN1B leads to In Panc02, Hela and C33A cells (dashed line)
109. TROP2-ICD binds TROP2-ICD

Also drawn, without a connecting line: MMP13; PECAM1; PSMA (CLDN1); MAPK1 (CLDN1) {Y187, T185}; PSA (CLDN1); BAX; MAPK3 (CLDN1) {T202, Y204}; SOX2 (CLDN1); BCL2; TP63 (CLDN1); MAPK8 (CLDN1) {T183, Y185}; OCT3/4 (CLDN1); MAPK9 (CLDN1) {Y185, T183}; CREB1 (JUN) {S133}; RB1 {S780}; CCNE1; CDK2; ADAM17; PSEN1; FN1; VIM; CDH1

Members (49): TACSTD2, CLDN1, CLDN7, ABCC1, NOTCH1, CDKN2A, PIK3R1, CHEK1, PTEN, IGF1, MDK, PRKCA, PRKCD, MMP13, PECAM1, EGFR, ACVRL1, IGF1R, RAC1, ITGB1, ITGA5, TLN1, JUN, STAT1, RB1, NFKB1, SRC, PTK2, ADAM10, CDH1, BCL2, BAX, CTNNB1, FN1, VIM, CDK4, CCND1, CCNE1, CDK2, CDKN1B, JAK2, PSEN2, ADAM17, PSEN1, IGF2R, IGF2, RACK1, PAK4, NUMB

Compounds: Ca²⁺ (CHEBI:29108)

Diagram labels: TROP2 regulatory signaling network; Affinity:CLDN7>CLDN1; TROP2 prevents IGF1 & MDK binding to IGF1R & ALK, respectively, by competitive binding; In the leading edges of prostate cancer cells plated on FN; TROP2 -ICD; TROP2 dimer; Intracellular (TROP2-ICD)
Literature for components:
- TACSTD2: PMID 34638982
References:
- Trerotola M et al. (2013) Trop-2 promotes prostate cancer metastasis by modulating β(1) integrin functions. Cancer Res. PMID 23536555
- Mori Y et al. (2019) Trophoblast cell surface antigen 2 (Trop-2) phosphorylation by protein kinase C α/δ (PKCα/δ) enhances cell motility. J Biol Chem. PMID 31177095
- Sun H et al. (2021) TROP2 modulates the progression in papillary thyroid carcinoma. J Cancer. PMID 34659576
- Sin STK et al. (2019) TROP-2 exhibits tumor suppressive functions in cervical cancer by dual inhibition of IGF-1R and ALK signaling. Gynecol Oncol. PMID 30429055
- Sawanyawisuth K et al. (2016) Suppression of trophoblast cell surface antigen 2 enhances proliferation and migration in liver fluke-associated cholangiocarcinoma. Ann Hepatol. PMID 26626643
- Wang XD et al. (2015) Trop2 inhibition suppresses the proliferation and invasion of laryngeal carcinoma cells via the extracellular signal-regulated kinase/mitogen-activated protein kinase pathway. Mol Med Rep. PMID 25779928
- Zhao W et al. (2018) Trop2 is a potential biomarker for the promotion of EMT in human breast cancer. Oncol Rep. PMID 29901160
- Nakatsukasa M et al. (2010) Tumor-associated calcium signal transducer 2 is required for the proper subcellular localization of claudin 1 and 7: implications in the pathogenesis of gelatinous drop-like corneal dystrophy. Am J Pathol. PMID 20651236
- Lin JC et al. (2012) TROP2 is epigenetically inactivated and modulates IGF-1R signalling in lung adenocarcinoma. EMBO Mol Med. PMID 22419550
- Liu T et al. (2013) Overexpression of TROP2 predicts poor prognosis of patients with cervical cancer and promotes the proliferation and invasion of cervical cancer cells by regulating ERK signaling pathway. PLoS One. PMID 24086649
- Ju X et al. (2016) v-Src Oncogene Induces Trop2 Proteolytic Activation via Cyclin D1. Cancer Res. PMID 27634768
- Gu QZ et al. (2018) TROP2 promotes cell proliferation and migration in osteosarcoma through PI3K/AKT signaling. Mol Med Rep. PMID 29845216
- Guo X et al. (2017) Tumor-associated calcium signal transducer 2 regulates neovascularization of non-small-cell lung cancer via activating ERK1/2 signaling pathway. Tumour Biol. PMID 28345466
- Yang J et al. (2013) Trop2 regulates the proliferation and differentiation of murine compact-bone derived MSCs. Int J Oncol. PMID 23783522
- Sun X et al. (2020) Knockdown of Trop2 inhibits proliferation and migration and induces apoptosis of endometrial cancer cells via AKT/β-catenin pathway. Cell Biochem Funct. PMID 31967350
- Pavšič M (2021) Trop2 Forms a Stable Dimer with Significant Structural Differences within the Membrane-Distal Region as Compared to EpCAM. Int J Mol Sci. PMID 34638982
- Trerotola M et al. (2012) Trop-2 inhibits prostate cancer cell adhesion to fibronectin through the β1 integrin-RACK1 axis. J Cell Physiol. PMID 22378065
- Kuai X et al. (2020) Trop2 Promotes Multidrug Resistance by Regulating Notch1 Signaling Pathway in Gastric Cancer Cells. Med Sci Monit. PMID 31964857
- Tang G et al. (2019) TROP2 increases growth and metastasis of human oral squamous cell carcinoma through activation of the PI3K/Akt signaling pathway. Int J Mol Med. PMID 31638186
- Cardillo TM et al. (2011) Humanized anti-Trop-2 IgG-SN-38 conjugate for effective treatment of diverse epithelial cancers: preclinical studies in human cancer xenograft models and monkeys. Clin Cancer Res. PMID 21372224
- Jia L et al. (2020) Trop2 inhibition of P16 expression and the cell cycle promotes intracellular calcium release in OSCC. Int J Biol Macromol. PMID 32768481
- Hsu EC et al. (2020) Trop2 is a driver of metastatic prostate cancer with neuroendocrine phenotype via PARP1. Proc Natl Acad Sci U S A. PMID 31932422
- Guan H et al. (2017) Trop2 enhances invasion of thyroid cancer by inducing MMP2 through ERK and JNK pathways. BMC Cancer. PMID 28709407
- Hou J et al. (2019) TROP2 promotes the proliferation and metastasis of glioblastoma cells by activating the JAK2/STAT3 signaling pathway. Oncol Rep. PMID 30431125
- Liu X et al. (2014) Trop2 gene: a novel target for cervical cancer treatment. J Cancer Res Clin Oncol. PMID 24816726
- Li X et al. (2017) TROP2 promotes proliferation, migration and metastasis of gallbladder cancer cells by regulating PI3K/AKT pathway and inducing EMT. Oncotarget. PMID 28423362
- Cubas R et al. (2010) Trop2 expression contributes to tumor pathogenesis by activating the ERK MAPK pathway. Mol Cancer. PMID 20858281
- Guerra E et al. (2013) The Trop-2 signalling network in cancer growth. Oncogene. PMID 22562244
- McDougall AR et al. (2013) Trop2 regulates motility and lamellipodia formation in cultured fetal lung fibroblasts. Am J Physiol Lung Cell Mol Physiol. PMID 23893297
- Guerra E et al. (2016) Trop-2 Induces Tumor Growth Through AKT and Determines Sensitivity to AKT Inhibitors. Clin Cancer Res. PMID 27022065
- Guerra E et al. (2021) Trop-2 induces ADAM10-mediated cleavage of E-cadherin and drives EMT-less metastasis in colon cancer. Neoplasia. PMID 34320447
- Zimmers SM et al. (2018) TROP2 methylation and expression in tamoxifen-resistant breast cancer. Cancer Cell Int. PMID 30002602
- Sun X et al. (2021) Trop2 binding IGF2R induces gefitinib resistance in NSCLC by remodeling the tumor microenvironment. J Cancer. PMID 34335947
- Trerotola M et al. (2021) Trop-2 cleavage by ADAM10 is an activator switch for cancer growth and metastasis. Neoplasia. PMID 33839455
- Kamble PR et al. (2020) Proteolytic cleavage of Trop2 at Arg87 is mediated by matriptase and regulated by Val194. FEBS Lett. PMID 32761920
- Cardillo TM et al. (2015) Sacituzumab Govitecan (IMMU-132), an Anti-Trop-2/SN-38 Antibody-Drug Conjugate: Characterization and Efficacy in Pancreatic, Gastric, and Other Cancers. Bioconjug Chem. PMID 25915780
- Trerotola M et al. (2015) Trop-2 is up-regulated in invasive prostate cancer and displaces FAK from focal contacts. Oncotarget. PMID 26015409
- Stoyanova T et al. (2012) Regulated proteolysis of Trop2 drives epithelial hyperplasia and stem cell self-renewal via β-catenin signaling. Genes Dev. PMID 23070813
- Zhao W et al. (2019) The role and molecular mechanism of Trop2 induced epithelial-mesenchymal transition through mediated β-catenin in gastric cancer. Cancer Med. PMID 30632714
- Gao XY et al. (2015) siRNA targeting of Trop2 suppresses the proliferation and invasion of lung adenocarcinoma H460 cells. Exp Ther Med. PMID 26622333
- Wu B et al. (2017) Overexpression of TROP2 promotes proliferation and invasion of ovarian cancer cells. Exp Ther Med. PMID 28962108